oleanolic acid C16alpha-oxidase
KEGG ortholog K26481
Symbol: CYP716A297

Reactions catalysed:
* Oleanolic acid <=> Echinocystic acid (R13149)

Pathways:
* Biosynthesis of various plant secondary metabolites (map00999)
* Metabolic pathways (map01100)
* Biosynthesis of secondary metabolites (map01110)

Modules:
* QS-7 biosynthesis, 2,3-epoxysqualene => QS-7 (M00971)

Functional classification:
* KEGG Orthology (KO) > Brite Hierarchies > Protein families: metabolism > Cytochrome P450
* Cytochrome P450 > Cytochrome P450, plant type > CYP716 family

References:
* Reed J et al. Elucidation of the pathway for biosynthesis of saponin adjuvants from the soapbark tree. Science 379:1252-1264 (2023) doi:10.1126/science.adf3727
